Keratin 8 limits TLR-triggered inflammatory responses through inhibiting TRAF6 polyubiquitination
Keratin 8 limits TLR-triggered inflammatory responses through inhibiting TRAF6 polyubiquitination. Xiao-Ming Dong, et al. Sci Rep. 2016;6:32710. PMC5009362, Figure 9

. Schematic representation of negative regulation of the TLR-triggered inflammatory response pathway by CK8.

Possible Homo sapiens genes, matched automatically to the figure's text: MYD88, TRAF6, TAB1, IRAK1, IRAK4, TAB2, TAB3
